# GTP:3-phospho-D-glycerate guanylyltransferase
KEGG reaction R12647

Equation:
3-Phospho-D-glycerate + GTP <=> 3-(D-Glyceryl)-diphospho-5'-guanosine + Diphosphate

Compounds:
  Diphosphate (C00013, H4P2O7)
  GTP (C00044, C10H16N5O14P3)
  3-Phospho-D-glycerate (C00197, C3H7O7P)
  3-(D-Glyceryl)-diphospho-5'-guanosine (C22298)

Enzymes:
  3-phospho-D-glycerate guanylyltransferase (EC 2.7.7.106)
